# The 11 or 12 TMS YhfT (YhfT) Family (TC 9.B.118)

Transporter Classification Database family. Class 9: Incompletely Characterized Transport Systems; subclass 9.B: Putative transport proteins. 6 transport systems.

9.B.118.1.1  YhfT. 11-12 TMS protein
Example: YhfT of E. coli (P45546) [Bacteria]
Protein: yhfT (P45546) - Uncharacterized protein YhfT - Escherichia coli (strain K12) - 11 TMS - Cell membrane / Multi-pass membrane protein
PMIDs: 9278503, 16738553
Pfam: PF10797

9.B.118.1.2  Uncharacterized protein of 493 aas and 11 TMSs.
Example: UP of Nocardioides sp. HLT2-9
Protein: RYC05943.1 - hypothetical protein EUA94_16965 - Nocardioides sp. HLT2-9 - 11 TMS

9.B.118.1.3  Uncharacterized protein of 513 aas and 11 TMSs
Example: UP of Brevibacillus massiliensis
Protein: WP_019119520.1 - hypothetical protein - Brevibacillus massiliensis - 11 TMS

9.B.118.1.4  Uncharacterized protein of 434 aas and 14 TMSs in an apparent 7 + 7 TMS arrangement.
Example: UP of Clostridiales bacterium GWC2_40_7 (subsurface metagenome)
Protein: OGO82605.1 - hypothetical protein A2Y21_02445 - Clostridiales bacterium GWC2_40_7 - 14 TMS

9.B.118.1.5  Uncharacterized putative permease of 448 aas and 14 TMSs in an apparent 7 + 7 TMS arrangement.
Example: UP of Paenibacillus taiwanensis
Protein: WP_051287091.1 - hypothetical protein - Paenibacillus taiwanensis - 14 TMS

9.B.118.1.6  Uncharacterized protein of 448 aas and 14 TMSs in an apparent 7 + 7 TMS arrangement.
Example: UP of Clostridium gasigenes
Protein: WP_089971100.1 - hypothetical protein - Clostridium gasigenes - 14 TMS